MNXR182433: Aldose reductase

Reaction: H(+) + beta-D-ribofuranose + NADPH = NADP(+) + L-arabinitol
Mass and charge balanced.
EC numbers: 1.1.1.21 (aldose reductase)

The same reaction in each source database:
- ModelSEED rxn37662 (Aldose reductase; ALDEHYDE-REDUCTASE-RXN.c.araexp.CPD0-1108_L-ARABITOL_NADP_NADPH; Polyol dehydrogenase (NADP+)): NADP + L-Lyxitol = NADPH + H+ + beta-D-Ribofuranose
- ModelSEED rxn37667 (Aldose reductase; ALDEHYDE-REDUCTASE-RXN.d.araexp.CPD0-1108_L-ARABITOL_NADP_NADPH; Polyol dehydrogenase (NADP+)): NADP + L-Lyxitol = NADPH + H+ + beta-D-Ribofuranose
